Organism: Escherichia coli K-12 MG1655
EC: 2.5.1.18
General function: response to hydrogen peroxide
Specific function: Exhibits glutathione (GSH) S-transferase activity toward 1-chloro-2,4-dinitrobenzene (CDNB); however this activity is as low as 1% of that of GstA. Also displays a GSH-dependent peroxidase activity toward cumene hydroperoxide. Is involved in defense against oxidative stress, probably via its peroxidase activity.

Reactions:
RX + Glutathione <=> Halide + R-S-Glutathione

Pathways:
Drug metabolism - cytochrome P450 (ec00982); Glutathione metabolism (ec00480); Metabolism of xenobiotics by cytochrome P450 (ec00980)

Gene Ontology:
Function: glutathione transferase activity; peroxidase activity; response to hydrogen peroxide

Protein: Glutathione S-transferase YfcF (yfcF, b2301, UniProt P77544)